MNXR203390: reaction in the MetaNetX namespace

Reaction: NADH + a 3-oxosteroid = a 3beta-hydroxysteroid + NAD(+)
Not balanced or not checked.
Compounds:
- NADH (MNXM10; chebi:57945), C21H27N7O14P2, charge -2, SMILES NC(=O)C1=CN([C@@H]2O[C@H](COP(=O)([O-])OP(=O)([O-])OC[C@H]3O[C@@H](N4C=NC5=C4N=CN=C5N)[C@H](O)[C@@H]3O)[C@@H](O)[C@H]2O)C=CC1
- a 3-oxosteroid (MNXM734939; chebi:47788), C19H29O*, charge 0, SMILES [*]C1CCC2C3CCC4CC(=O)CCC4(C)C3CCC12C
- a 3beta-hydroxysteroid (MNXM729148; chebi:36836), C19H31O*, charge 0, SMILES [*]C1CCC2C3CCC4C[C@@H](O)CCC4(C)C3CCC12C
- NAD(+) (MNXM8; chebi:57540), C21H26N7O14P2, charge -1, SMILES NC(=O)C1=CC=C[N+]([C@@H]2O[C@H](COP(=O)([O-])OP(=O)([O-])OC[C@H]3O[C@@H](N4C=NC5=C4N=CN=C5N)[C@H](O)[C@@H]3O)[C@@H](O)[C@H]2O)=C1

The same reaction in each source database:
- Rhea 81603: a 3beta-hydroxysteroid + NAD(+) = a 3-oxosteroid + NADH + H(+)
